MNXR202446: reaction in the MetaNetX namespace

Reaction: oxaloacetate [side 1] + sulfate [side 2] = oxaloacetate [side 2] + sulfate [side 1]
Mass and charge balanced. Transport between compartments.
Compounds:
- oxaloacetate (MNXM46; chebi:16452), C4H2O5, charge -2, SMILES O=C([O-])CC(=O)C(=O)[O-]
- sulfate (MNXM58; chebi:16189), O4S, charge -2, SMILES O=S(=O)([O-])[O-]

The same reaction in each source database:
- Rhea 76351: oxaloacetate(in) + sulfate(out) = oxaloacetate(out) + sulfate(in)
